Drug: Hydrocortisone probutate (USAN)
KEGG drug D01886
Also called: Hydrocortisone butyrate propionate (JAN); Hydrocortisone buteprate; Pandel (TN)

Properties:
  Formula: C28H40O7
  Exact mass: 488.2774
  Mol weight: 488.61

Efficacy:
  Anti-inflammatory, Glucocorticoid receptor agonist

Targets:
  NR3C1 (GR)

Pathways of the targets:
  Neuroactive ligand-receptor interaction (hsa04080)

Metabolism:
  Enzyme: CYP3A

Class:
  Anti-inflammatory
  DG01955  Corticosteroid
  DG02068  Glucocorticoid
  Dermatological agent
  DG03243  Atopic dermatitis agent
  Metabolizing enzyme substrate
  DG01633  CYP3A/CYP3A4 substrate

Classification:
  Anatomical Therapeutic Chemical (ATC) classification > A ALIMENTARY TRACT AND METABOLISM > A01 STOMATOLOGICAL PREPARATIONS > A01A STOMATOLOGICAL PREPARATIONS > A01AC Corticosteroids for local oral treatment > A01AC03 Hydrocortisone
  Anatomical Therapeutic Chemical (ATC) classification > A ALIMENTARY TRACT AND METABOLISM > A07 ANTIDIARRHEALS, INTESTINAL ANTIINFLAMMATORY/ANTIINFECTIVE AGENTS > A07E INTESTINAL ANTIINFLAMMATORY AGENTS > A07EA Corticosteroids acting locally > A07EA02 Hydrocortisone
  Anatomical Therapeutic Chemical (ATC) classification > C CARDIOVASCULAR SYSTEM > C05 VASOPROTECTIVES > C05A AGENTS FOR TREATMENT OF HEMORRHOIDS AND ANAL FISSURES FOR TOPICAL USE > C05AA Corticosteroids > C05AA01 Hydrocortisone
  Anatomical Therapeutic Chemical (ATC) classification > D DERMATOLOGICALS > D07 CORTICOSTEROIDS, DERMATOLOGICAL PREPARATIONS > D07A CORTICOSTEROIDS, PLAIN > D07AA Corticosteroids, weak (group I) > D07AA02 Hydrocortisone
  Anatomical Therapeutic Chemical (ATC) classification > D DERMATOLOGICALS > D07 CORTICOSTEROIDS, DERMATOLOGICAL PREPARATIONS > D07A CORTICOSTEROIDS, PLAIN > D07AB Corticosteroids, moderately potent (group II) > D07AB11 Hydrocortisone buteprate
  Anatomical Therapeutic Chemical (ATC) classification > D DERMATOLOGICALS > D07 CORTICOSTEROIDS, DERMATOLOGICAL PREPARATIONS > D07X CORTICOSTEROIDS, OTHER COMBINATIONS > D07XA Corticosteroids, weak, other combinations > D07XA01 Hydrocortisone
  Anatomical Therapeutic Chemical (ATC) classification > H SYSTEMIC HORMONAL PREPARATIONS, EXCL. SEX HORMONES AND INSULINS > H02 CORTICOSTEROIDS FOR SYSTEMIC USE > H02A CORTICOSTEROIDS FOR SYSTEMIC USE, PLAIN > H02AB Glucocorticoids > H02AB09 Hydrocortisone
  Anatomical Therapeutic Chemical (ATC) classification > S SENSORY ORGANS > S01 OPHTHALMOLOGICALS > S01B ANTIINFLAMMATORY AGENTS > S01BA Corticosteroids, plain > S01BA02 Hydrocortisone
  Anatomical Therapeutic Chemical (ATC) classification > S SENSORY ORGANS > S01 OPHTHALMOLOGICALS > S01C ANTIINFLAMMATORY AGENTS AND ANTIINFECTIVES IN COMBINATION > S01CB Corticosteroids/antiinfectives/mydriatics in combination > S01CB03 Hydrocortisone
  Anatomical Therapeutic Chemical (ATC) classification > S SENSORY ORGANS > S02 OTOLOGICALS > S02B CORTICOSTEROIDS > S02BA Corticosteroids > S02BA01 Hydrocortisone
  USP drug classification > Dermatological Agents > Dermatitis and Pruitus Agents > Glucocorticoids, Medium Potency > Hydrocortisone
  USP drug classification > Hormonal Agents, Stimulant/Replacement/Modifying (Adrenal) > Hydrocortisone
  Therapeutic category of drugs in Japan > 2  Agents affecting individual organs > 26  Epidermides > 264  Analgesics, anti-itchings, astringents, anti-inflammatory agents > 2646  Adrenocorticotropic hormones
  Drug groups > Anti-inflammatory > DG01955  Corticosteroid > DG02068  Glucocorticoid > DG00012  Hydrocortisone
  Drug groups > Dermatological agent > DG03243  Atopic dermatitis agent
  Drug groups > Metabolizing enzyme substrate > DG01633  CYP3A/CYP3A4 substrate > DG00012  Hydrocortisone
  Drug classes > Anti-inflammatory > DG01955  Corticosteroid
  Drug classes > Dermatological agent > DG03243  Atopic dermatitis agent
  Target-based classification of drugs > Nuclear receptors > Estrogen like receptors > 3-Ketosteroid receptor > NR3C1 (GR)
  Drug metabolizing enzymes and transporters [br08309.html] > Drug metabolizing enzymes
  Topical steroids potency [br08317.html] > Classification in Japan

Comment:
  Same as: C13358
  Therapeutic category: 2646
  ATC code: A01AC03 A07EA02 C05AA01 D07AA02 D07AB11 D07XA01 H02AB09 S01BA02 S01CB03 S02BA01
  Chemical structure group: DG00012
  Product (DG00012): D00088<JP/US> D00165<US> D00977<JP> D00978<JP/US> D01619<JP/US> D01886<JP> D02288<US>

Cross-references:
  CAS: 72590-77-3
  PubChem: 7848948
  ChEBI: 31675
  LigandBox: D01886
  J-GLOBAL: J68.592E
